MNXR195914: R06371

Reaction: 4-Isopropenyl-2-oxy-cyclohexanecarboxyl-CoA + 4 H(+) + H2O = 3-Isopropenylpimelyl-CoA
Mass and charge balanced.
Compounds:
- 4-Isopropenyl-2-oxy-cyclohexanecarboxyl-CoA (MNXM1370797; seedM:cpd08732), C31H44N7O18P3S, charge -4, SMILES C=C(C)C1CCC(C(=O)SCCNC(=O)CCNC(=O)[C@H](O)C(C)(C)COP(=O)([O-])OP(=O)([O-])OC[C@H]2O[C@@H](N3C=NC4=C(N)N=CN=C43)[C@H](O)[C@@H]2OP(=O)([O-])[O-])=C(O)C1
- H(+) (MNXM1; mnx:PROTON), H, charge 1, SMILES [H+]
- H2O (WATER; mnx:WATER), H2O, charge 0, SMILES [H]O[H]
- 3-Isopropenylpimelyl-CoA (MNXM725925; keggC:C11936), C31H50N7O19P3S, charge 0, SMILES C=C(C)C(CCCC(=O)SCCNC(=O)CCNC(=O)[C@H](O)C(C)(C)COP(=O)(O)OP(=O)(O)OC[C@H]1O[C@@H](N2C=NC3=C2N=CN=C3N)[C@H](O)[C@@H]1OP(=O)(O)O)CC(=O)O
EC numbers: 3.7.1.-

The same reaction in each source database:
- ModelSEED rxn04238 (R06371): H2O + 4-Isopropenyl-2-oxy-cyclohexanecarboxyl-CoA = H+ + 3-Isopropenylpimelyl-CoA
